Organism: Homo sapiens

Regulation collected from pathway and interaction resources:
1. Signalling regulators without a cited paper, each activates [this gene product]: TP53, TP73 [Wang]
2. Signalling regulators without a cited paper, each inhibits [this gene product]: TP63 [Wang]
3. FOXP3 (Forkhead box protein P3) regulates transcription of [this gene product] [HTRIdb; PMID 20554955]
4. TP73 (Tumor protein p73) regulates transcription of [this gene product] [HTRIdb; PMID 21245298]
5. Binding partners, no direction known: AAMP [HINT, InnateDB, IntAct; PMID 33961781, 25416956, 32296183]

Intercellular roles and location: intracellular

Target: AEN
Identifier: Q8WTP8
Protein name: Apoptosis-enhancing nuclease